raucaffricine beta-glucosidase
Rhea reaction RHEA:14557

Enzyme classification: EC 3.2.1.125, raucaffricine beta-glucosidase
Equation: raucaffricine + H2O = vomilenine + D-glucose
Participants:
- raucaffricine: CHEBI:17400; formula C27H32N2O8, charge 0; SMILES C/C=C1/[C@@H](O[C@@H]2O[C@H](CO)[C@@H](O)[C@H](O)[C@H]2O)N2[C@H]3C[C@@H]1C1[C@@H](OC(C)=O)[C@@]4(C[C@@H]12)C3=Nc1ccccc14
- H2O [water]: CHEBI:15377; formula H2O, charge 0; SMILES O
- vomilenine: CHEBI:16408; formula C21H22N2O3, charge 0; SMILES C/C=C1/[C@@H](O)N2[C@H]3C[C@@H]1C1[C@@H](OC(C)=O)[C@@]4(C[C@@H]12)C3=Nc1ccccc14
- D-glucose [D-glucopyranose]: CHEBI:4167; formula C6H12O6, charge 0; SMILES OC[C@H]1OC(O)[C@H](O)[C@@H](O)[C@@H]1O
Reaction SMILES (left to right): [H][C@@]12C[C@@]3([H])/C4=N/C5=CC=CC=C5[C@]45C[C@@H](C1[C@H]5OC(C)=O)N3[C@H](O[C@@H]1O[C@H](CO)[C@@H](O)[C@H](O)[C@H]1O)/C2=C/C.[H]O[H]>>[H][C@@]12C[C@@]3([H])/C4=N/C5=CC=CC=C5[C@]45C[C@@H](C1[C@H]5OC(C)=O)N3[C@H](O)/C2=C/C.OC[C@H]1OC(O)[C@H](O)[C@@H](O)[C@@H]1O
Status: approved, chemically balanced.
Gene Ontology function: GO:0050247 raucaffricine beta-glucosidase activity
Cross-references: MetaCyc RAUCAFFRICINE-BETA-GLUCOSIDASE-RXN; KEGG R03703
Comment: Published in: "Partial-purification and characterization of raucaffricine beta-D-glucosidase from plant cell-suspension cultures of Rauwolfia serpentina benth." Schubel, H., Stockigt, J., Feicht, R. and Simon, H. Helv. Chim. Acta 69:538-547 (1986).

Enzymes curated in Swiss-Prot (1 proteins, 1 organisms):
- Rauvolfia serpentina (Serpentine wood) (Ophioxylon serpentinum): RG, Raucaffricine-O-beta-D-glucosidase (Q9SPP9; experimental; PMID:10975500, PMID:22004291)

Literature: PMID:10975500
